Pathway figure: Association of Chronic Opisthorchis Infestation and Microbiota Alteration on Tumorigenesis in Cholangiocarcinoma
Paper: Association of Chronic Opisthorchis Infestation and Microbiota Alteration on Tumorigenesis in Cholangiocarcinoma. Thanika Ketpueak, et al. Clin Transl Gastroenterol. 2021 Jan;12(1):e00292. PMC8345922, F2

Caption: Association of biliary pathway and host immunity. (1) Primary bile acids (cholic acid and chenodeoxycholic acid) are mainly synthesized and conjugated with glycine and taurine respectively in the liver and are then released into the gastrointestinal tract. (2) In the intestinal lumen, gut microbiota metabolize these primary bile acids to secondary bile acids (deoxycholic and lithocholic acid, respectively). Secondary bile acids can regulate immune response in gut by decreasing proinflammatory cytokines. (3) Subsequently, enterohepatic circulation reabsorbs 95% of bile acids in the terminal ileum, and they are deconjugated in the liver through the portal vein. Nonreabsorbed secondary bile acids (5%) in the terminal ileum will be then excreted in the feces. (4) In the liver, deconjugated secondary bile acids become primary bile acids that could inhibit hepatic tumor growth by the induction of CXCL16-activated NKT cells. (5) However, it is uncertain whether these primary bile acids are able to inhibit tumor growth in the bile duct. CXCL16, C-X-C Motif Chemokine Ligand 16; FXR, farnesoid X receptors; G + PBAR1, G protein-coupled bile acid receptor 1; NKT cells, natural killer T cells.
